Organism: Arabidopsis thaliana
Source: AraCyc 15.0

Reactions in order:
1. phytol + CTP => H+ + phytyl monophosphate + CDP (EC 2.7.1.182)
   enzyme: phytol kinase, encoded by VTE5 (AT5G04490.1); evidence: experimental, PMID 16361393
2. phytyl monophosphate + a nucleoside triphosphate => phytyl diphosphate + a nucleoside diphosphate (EC 2.7.4)
   enzyme: phytyl-P kinase, gene not recorded; activated by CTP, GTP, UTP, ATP; located in chloroplast membrane; evidence: experimental, PMID 16306049

Genes (1): VTE5

Pathway name: phytol salvage pathway

Identifier: PWY-5107
Synonyms: phytyl-PP biosynthesis (from phytol); phytyl-diphosphate biosynthesis (from phytol)
Pathway class: Diterpenoid Biosynthesis
Linked pathways: phytyl diphosphate -> vitamin E biosynthesis (tocopherols) -> phylloquinol biosynthesis; phytol -> chlorophyll a degradation I
Evidence: experimental
References: PMID 16306049, 16361393

Summary:
General Information: During senescence chlorophyll is degraded by chlorophyllase. This results in the release of large amounts of chlorophyllide and phytol. Although the degradation pathway of chlorophyllide (see chlorophyll a degradation I) has been the subject of a number of studies, the fate of phytol is not so clear. It has been shown that chlorophyll degradation is linked to vitamin E biosynthesis (tocopherols) during senescence, prompting the hypothesis that phytol released from chlorophyll might be channeled into tocopherol synthesis via a salvage pathway. This view was further supported by the phenotype of the Arabidopsis phytol kinase mutant vte5-1. Blocking the first step of phytol salvage, the mutant seed tocopherol levels were reduced to 20% of the wild type[PMID 16361393]. Feeding experiments of Arabidopsis seedlings with radioactive phytol have indeed shown that, besides chlorophyll, free phytol is incorporated into tocopherol and a variety of undefined lipid esters [PMID 16306049]. Moreover, although it is unlikely that large amounts of phytol released from chlorophyll degradation be incorporated into phylloquinone, this compound was nevertheless identified as a product of phytol recycling along with the other lipid esters [PMID 16306049].

Enzymatic steps: Although both enzyme activities required for this pathway (phytol kinase and phytyl-P kinase activities) have been detected in plants, only the enzymes catalyzing the phytol kinase reaction has been isolated: a mutant involved in tocopherol biosynthesis in Arabidopsis (vte5-1) has been shown to be affected in phytyl-P formation. The gene affected by the mutation was subsequently shown to encode a protein with phytol kinase activity when heterologously expressed in E. coli [PMID 16361393].
